Pathway figure: Distinct modes of IKK complex activity transduce TNF and IL-1 signaling to NFKB: Our findings verify that TNF-induced IKBA degradation and classical NFKB activation is critically dependent upon NEMO and IKKB (left)
Paper: The IκB kinase complex: master regulator of NF-κB signaling. Laura A. Solt, et al. Immunol Res. ;42(1-3):3-18. PMC2965074, F3
Candidate Homo sapiens genes, from OCR of the figure and alias matching: IL1B, TNF, IKBKG, IKBKB, CHUK, NFKBIA

Caption: Distinct modes of IKK complex activity transduce TNF and IL-1 signaling to NF-κB: Our findings verify that TNF-induced IκBα degradation and classical NF-κB activation is critically dependent upon NEMO and IKKβ (left). Similarly IL-1 signaling absolutely requires intact NEMO (right). However, IL-1-induced IκBα degradation, NF-κB nuclear translocation and NF-κB transcriptional activity occurs in the absence of IKKβ demonstrating that NEMO and IKKα can form a signaling complex capable of activating the classical NF-κB pathway in response to certain pro-inflammatory stimuli []
